Pathway figure: The role of GABARAPL1/GEC1 in autophagic flux and mitochondrial quality control in MDA-MB-436 breast cancer cells
Paper: The role of GABARAPL1/GEC1 in autophagic flux and mitochondrial quality control in MDA-MB-436 breast cancer cells. Michaël Boyer-Guittaut, et al. Autophagy. 2014 Jun 1;10(6):986-1003. PMC4091181
Possible Homo sapiens genes, matched automatically to the figure's text: GABARAPL1, LAMP1, PPARGC1A, VDAC1

Caption: Figure 10. GABARAPL1 function in breast cancer cells. Our studies indicate that GABARAPL1 plays an important role in autophagic flux, mitochondrial homeostasis, metabolic programming, and control of cell proliferation in breast cancer MDA-MB-436 cells. GABARAPL1 knockdown induces a disruption of the autophagosome-lysosome pathway leading to a decrease of lysosome number and accumulation of damaged mitochondria, increased mitochondrial biogenesis and number, and increased mitochondrial respiration, mitochondrial membrane potential, mitochondrial proteins, and mtDNA damage. This is further evidenced by an increase of HNE-protein adducts, increased antioxidant response, and increased ATP levels. The increase of mitochondrial number, cellular glutathione, and cellular ATP may contribute to resistance to cell death and increased proliferation.
